A model for piRNA biogenesis
Without Argonaute3, Aubergine-bound piRNAs collapse but Piwi-bound piRNAs persist. Chengjian Li, et al. Cell. ;137(3):509-521. PMC2768572, F7

A model for piRNA biogenesis. The Aub- and Ago3-dependent piRNA amplification cycle is envisioned to operate only in the germ line, whereas a Piwi-dependent, Aub- and Ago3-independent pathway is shown for somatic cells. In the germ line, Piwi can also partner with Ago3 to amplify piRNAs.
